Organism: Shouchella clausii (strain KSM-K16) (Alkalihalobacillus clausii)

Sub-pathway: acetyl-CoA from myo-inositol
Step 1 of 7: Inositol 2-dehydrogenase/D-chiro-inositol 3-dehydrogenase, gene iolG (ABC0427), UniProt Q5WKY6, EC 1.1.1.18, 1.1.1.369
  myo-inositol + NAD(+) = scyllo-inosose + NADH + H(+) [RHEA:16949]
  1D-chiro-inositol + NAD(+) = scyllo-inosine + NADH + H(+) [RHEA:25832]
  Evidence for the pathway: by sequence model
Step 2 of 7: Inosose dehydratase, gene iolE (ABC0426), UniProt Q5WKY7, EC 4.2.1.44
  scyllo-inosose = 3D-3,5/4-trihydroxycyclohexane-1,2-dione + H2O [RHEA:14065]
  Cofactors: glutathione, Co(2+), Mn(2+)
  Function: Catalyzes the dehydration of inosose (2-keto-myo-inositol, 2KMI or 2,4,6/3,5-pentahydroxycyclohexanone) to 3D-(3,5/4)-trihydroxycyclohexane-1,2-dione (D-2,3-diketo-4-deoxy-epi-inositol).
  Evidence for the pathway: by sequence model
Step 3 of 7: 3D-(3,5/4)-trihydroxycyclohexane-1,2-dione hydrolase, gene iolD (ABC0425), UniProt Q5WKY8, EC 3.7.1.22
  3D-3,5/4-trihydroxycyclohexane-1,2-dione + H2O = 5-deoxy-D-glucuronate + H(+) [RHEA:25836]
  Cofactors: Mg(2+), thiamine diphosphate
  Function: Involved in the cleavage of the C1-C2 bond of 3D-(3,5/4)-trihydroxycyclohexane-1,2-dione (THcHDO) to yield 5-deoxy-glucuronate (5DG).
  Evidence for the pathway: by sequence model
Step 4 of 7: 5-deoxy-glucuronate isomerase, gene iolB (ABC0423), UniProt Q5WKZ0, EC 5.3.1.30
  5-deoxy-D-glucuronate = 5-dehydro-2-deoxy-D-gluconate [RHEA:25840]
  Function: Involved in the isomerization of 5-deoxy-glucuronate (5DG) to 5-dehydro-2-deoxy-D-gluconate (DKG or 2-deoxy-5-keto-D-gluconate).
  Evidence for the pathway: by sequence model
Step 5 of 7: 5-dehydro-2-deoxygluconokinase, gene iolC (ABC0424), UniProt Q5WKY9, EC 2.7.1.92
  5-dehydro-2-deoxy-D-gluconate + ATP = 6-phospho-5-dehydro-2-deoxy-D-gluconate + ADP + H(+) [RHEA:13497]
  Function: Catalyzes the phosphorylation of 5-dehydro-2-deoxy-D-gluconate (2-deoxy-5-keto-D-gluconate or DKG) to 6-phospho-5-dehydro-2-deoxy-D-gluconate (DKGP).
  Evidence for the pathway: by sequence model
Step 6 of 7: 6-phospho-5-dehydro-2-deoxy-D-gluconate aldolase, gene iolJ (ABC0428), UniProt Q5WKY5, EC 4.1.2.29
  6-phospho-5-dehydro-2-deoxy-D-gluconate = 3-oxopropanoate + dihydroxyacetone phosphate [RHEA:13177]
  Cofactors: Zn(2+)
Step 7 of 7: Malonate-semialdehyde dehydrogenase 1, gene iolA1 (ABC0422), UniProt Q5WKZ1, EC 1.2.1.27
  3-oxopropanoate + NAD(+) + CoA + H2O => hydrogencarbonate + acetyl-CoA + NADH + H(+) [RHEA:76615]
  2-methyl-3-oxopropanoate + NAD(+) + CoA + H2O => propanoyl-CoA + hydrogencarbonate + NADH + H(+) [RHEA:20804]
  Function: Catalyzes the oxidation of malonate semialdehyde (MSA) and methylmalonate semialdehyde (MMSA) into acetyl-CoA and propanoyl-CoA, respectively. Is involved in a myo-inositol catabolic pathway. Bicarbonate, and not CO2, is the end-product of the enzymatic reaction.
  Evidence for the pathway: by sequence model
Step 7 of 7: Malonate-semialdehyde dehydrogenase 2, gene iolA2 (ABC1809), UniProt Q5WH11, EC 1.2.1.27
  3-oxopropanoate + NAD(+) + CoA + H2O => hydrogencarbonate + acetyl-CoA + NADH + H(+) [RHEA:76615]
  2-methyl-3-oxopropanoate + NAD(+) + CoA + H2O => propanoyl-CoA + hydrogencarbonate + NADH + H(+) [RHEA:20804]
  Evidence for the pathway: by sequence model

Pathway: myo-inositol degradation into acetyl-CoA (polyol metabolism) in Shouchella clausii (strain KSM-K16) (Alkalihalobacillus clausii).
